Text mining of the figure suggests these Homo sapiens genes: POLD1, TNFRSF10B, MAPK8, CDC25C, CHEK2, MAPK9, MAPK10

Caption: A schematic diagram of the pathways in which celastrol induces cell growth inhibition and cell death in osteosarcoma
Paper: Celastrol induces apoptosis and autophagy via the ROS/JNK signaling pathway in human osteosarcoma cells: an in vitro and in vivo study. H-Y Li, et al. Cell Death Dis. 2015 Jan;6(1):e1604. PMC4669742, Figure 8
Pathway figure: A schematic diagram of the pathways in which celastrol induces cell growth inhibition and cell death in osteosarcoma
